ZNF107 (zinc finger protein 107)
Signalling relations curated in SPIKE. Organism: Homo sapiens.

Interacts with: HIPK3 (Y2H) [PMID 15231748]; SMAD7 (Y2H) [PMID 15231748]